LDHAL6B (lactate dehydrogenase A-like 6B)
Signalling relations curated in SPIKE. Organism: Homo sapiens.

- Interacts with: HNRNPD [PMID 12107167]